MNXR119740: reaction in the MetaNetX namespace

Reaction: terpendole G (MNXM1100342) + a reduced flavin (MNXM728238) + O2 (MNXM735438) = terpendole B (MNXM1100801) + formate (MNXM39) + an oxidized flavin (MNXM729100) + H2O (WATER)
Not balanced or not checked.

The same reaction in each source database:
- MetaCyc RXN-15957: terpendole G + a reduced [NADPH-hemoprotein reductase] + dioxygen => terpendole B + an oxidized [NADPH-hemoprotein reductase] + formate + H2O + H+
